ZNF354C (Homo sapiens): relations recorded in Comparative Toxicogenomics Database

ZNF354C is affected by 2,3,7,8-tetrachlorodibenzodioxine [PMID 22298810]; N(alpha)-methyl-L-tryptophan [PMID 31054353]; benzo[a]pyrene [PMID 22316170, 27901495]; deoxynivalenol [PMID 33890134]; doxorubicin [PMID 29803840]; hydralazine [PMID 17183730]; perfluorooctane-1-sulfonic acid [PMID 27153767]; sodium arsenite [PMID 29319823]; sunitinib [PMID 31533062]; trichostatin A [PMID 24935251]; valproic acid [PMID 17183730].